Pathway figure: Antitumor mechanism of metformin
Paper: Metformin: A candidate for the treatment of gynecological tumors based on drug repositioning. HARUKO IRIE, et al. Oncol Lett. 2016 Feb;11(2):1287-1293. PMC4734273, Figure 2

Caption: Antitumor mechanism of metformin. The primary pathway is considered to be the AMPK/PI3K/Akt/mTOR signal transduction pathway. Recent studies (,–,) have revealed that multiple signaling pathways contribute to the antitumor mechanism of metformin. AMPK, adenosine monophosphate-activated protein kinase; PI3K, phosphoinositide 3-kinase; mTOR, mammalian target of rapamycin; LKB1, liver kinase B1.
